Possible Homo sapiens genes, matched automatically to the figure's text: NLRP3, NOX4, IL18

Caption: Schematic diagram for the possible mechanism for activation of NLRP3 inflammasome by TGF-β and autocrine loop formation in LX-2 cells. Priming signaling (signal 1) is activated through the TAK1-NF-κB signaling pathway in LX-2 cells by TGF-β. Secondary signaling activation (signal 2) is induced by ROS and is mediated by p-Smad2/3-NOX4 signaling. IL-1β levels are increased by TGF-β-mediated NLRP3 inflammasome activation, and consequently IL-1R signaling pathways involve the accumulation of TGF-β in LX-2 cells. Increased TGF-β acts as an autocrine signaling loop that activates the NLRP3 inflammasome
Paper: TGF-β activates NLRP3 inflammasome by an autocrine production of TGF-β in LX-2 human hepatic stellate cells. Hwansu Kang, et al. Mol Cell Biochem. 2022;477(5):1329-1338. PMC8989865, F7
Pathway figure: TGFB activates NLRP3 inflammasome by an autocrine production of TGFB in LX-2 human hepatic stellate cells
